Solute carrier family 22 member 2 (SLC22A2, UniProt O15244)

Organism: Homo sapiens

Transport:
Organic Cation: Cytosol => Extracellular Space
Triamterene: Cytosol => Extracellular Space; transporter in Cell Membrane
Amiloride: Cytosol => Extracellular Space; transporter in Cell Membrane
Lamivudine: Extracellular Space => Cytoplasm; transporter in Cell Membrane

Function:
Mediates tubular uptake of organic compounds from circulation. Mediates the influx of agmatine, dopamine, noradrenaline (norepinephrine), serotonin, choline, famotidine, ranitidine, histamin, creatinine, amantadine, memantine, acriflavine, 4-[4-(dimethylamino)-styryl]-N-methylpyridinium ASP, amiloride, metformin, N-1-methylnicotinamide (NMN), tetraethylammonium (TEA), 1-methyl-4-phenylpyridinium (MPP), cimetidine, cisplatin and oxaliplatin. Cisplatin may develop a nephrotoxic action. Transport of creatinine is inhibited by fluoroquinolones such as DX-619 and LVFX. This transporter is a major determinant of the anticancer activity of oxaliplatin and may contribute to antitumor specificity